[3H]N-methyl scopolamine
Type: synthetic organic

Targets:
M1 receptor [Chrm1] (antagonist; pKd 9.7; rat; PMID 7687290, 12235229)
M1 receptor [CHRM1] (antagonist; pKd 9.4-10.3; human; PMID 7651370, 9224827, 9614217, 16675658, 7925952, 11303071, 16369696, 9846649, 11578621)
M2 receptor [Chrm2] (antagonist; pKd 9.5; rat; PMID 2846274)
M2 receptor [CHRM2] (antagonist; pKd 9.3-9.9; human; PMID 7687290, 7651370, 16675658, 11303071, 16369696, 9846649, 7562472)
M3 receptor [Chrm3] (antagonist; pKd 10.0; rat; PMID 7687290, 12235229)
M3 receptor [CHRM3] (antagonist; pKd 9.7-10.2; human; PMID 7651370, 9224827, 11303071, 16369696, 9846649, 7562472)
M4 receptor [CHRM4] (antagonist; pKd 9.9-10.2; human; PMID 7687290, 7651370, 9224827, 16369696, 9846649, 7562472)
M5 receptor [CHRM5] (antagonist; pKd 9.3-9.7; human; PMID 7687290, 12235229, 11303071, 16369696, 9846649, 31772027, 7562472)